Trans-2-enoyl-CoA reductase, mitochondrial (gene MECR, UniProt Q7YS70, BMDBP01000)

Organism: Bos taurus
Type: enzyme
EC: 1.3.1.104
General function: Energy production and conversion
Specific function: Catalyzes the NADPH-dependent reduction of trans-2-enoyl thioesters in mitochondrial fatty acid synthesis (fatty acid synthesis type II). Fatty acid chain elongation in mitochondria uses acyl carrier protein (ACP) as an acyl group carrier, but the enzyme accepts both ACP and CoA thioesters as substrates in vitro. Has a preference for short and medium chain substrates, including trans-2-hexenoyl-CoA (C6), trans-2-decenoyl-CoA (C10), and trans-2-hexadecenoyl-CoA (C16).

Associated metabolites
NADP; NADPH; NAD

Pathways
Fatty Acid Elongation in Mitochondria (SMP0087194)